Pathway figure: JNK roles in development
Paper: JNK Signaling Pathway Involvement in Spinal Cord Neuron Development and Death. Roberta Schellino, et al. Cells. 2019 Dec;8(12):1576. PMC6953032, F2

Caption: JNK roles in development. JNK signaling pathway is involved in axo-dendritic architecture formation and stabilization. Phosphorylation of JNK and its specific targets leads to dendrite (A) and axon (B) determination, thus contributing to neuronal polarity definition. (C) In developing spinal cord, JNK is required for axonal pathfinding of both commissural and motor axons. Abbreviations: JNK, c-Jun amino-terminal kinase; MAP, microtubule associated protein; Sema3a, semaphorin3a; BMPR, bone morphogenetic protein receptor; NRP, neuropilin; TAOK2, thousand-and one amino acid kinase 2; EcRB1, ecdysone receptor B1; DLK, dual leucine zipper kinase; MKK4/7, mitogen-activated protein kinase kinase 4/7; PPARγ, Peroxisome Proliferator-Activated Receptors-γ; ARP, actin-related protein; GAP43, growth associated protein 43; NF, neurofilament; DSCAM, down syndrome cell adhesion molecule; DCC, deleted in colorectal cancer; MNs, motor neurons.
